Cartoon representation of the proposed PKG-induced signaling pathway that modulates neuronal KATP channel function
Stimulation of neuronal KATP channels by cGMP-dependent protein kinase: involvement of ROS and 5-hydroxydecanoate-sensitive factors in signal transduction. Yongping Chai, et al. Am J Physiol Cell Physiol. 2010 Apr;298(4):C875-C892. PMC2853218, Fig. 7

A cartoon representation of the proposed PKG-induced signaling pathway that modulates neuronal KATP channel function. Reagents used in our studies to manipulate individual signaling components are depicted, with inhibitors positioned at left and activators at right. Our findings suggest that PKG enhances the function of neuronal KATP channels in intact cells by activating the 5-HD-sensitive factor(s) and subsequent generation of ROS in a SUR1 subunit-dependent manner; moreover, the stimulatory effect of PKG can be reproduced by NO induction or exogenous H2O2. Furthermore, Ca2+/calmodulin activities are required for PKG and H2O2 to stimulate neuronal-type KATP channels. In addition to the stimulatory effect, H2O2 also exerts an (milder) inhibitory action on the KATP channel by direct modification of the Kir6.2 subunit or some closely associated protein(s). Like PKG (), the predominating effect of ROS/H2O2 on neuronal KATP channels in intact cells is stimulatory. This novel NO/cGMP/PKG/5-HD-sensitive factor/ROS/Ca2+/calmodulin signaling pathway may contribute to the regulation of neuronal excitability, neurotransmitter release, and neuroprotection under ischemic or metabolic stress, by functionally modulating neuronal KATP channels.
